Reactions with no subsystem in an organism that the file does not name (part 4 of 4)
Subsystem of OptFlux repository model iJP962, a genome-scale metabolic model of an organism that the file does not name. It holds 850 reactions and 726 genes.

620. D-Glucuronolactone lactonohydrolase (RR03664)
   D-Glucuronolactone + H2O ⇌ H+ + D-Glucuronate  (cytosol)
   Genes: PP5278 or PP2589 or PP2680 or PP5258 or PP3463 or PP0545 or PP2694 or PP3357

621. (R,R)-Butane-2,3-diol:NAD+ oxidoreductase (RR01695)
   NAD+ + (R,R)-Butane-2,3-diol ⇌ H+ + (R)-Acetoin + NADH  (cytosol)
   Genes: PP0552

622. GDP-6-deoxy-D-mannose:NADP+ 4-oxidoreductase (RR01967)
   GDP-6-deoxy-D-mannose + NADP+ ⇌ H+ + NADPH + GDP-4-dehydro-6-deoxy-D-mannose  (cytosol)
   Genes: PP1800

623. 2,4-dienoyl-CoA reductase (C10) (RR10046)
   H+ + NADPH + trans,trans-2,3,4,5-tetradehydroacyl-CoA (C10) ⇌ Trans-2,3-didehydroacyl-CoA (C10) + NADP+  (cytosol)
   Genes: PP2008

624. (S)-Lactaldehyde:NAD+ oxidoreductase (RR00875)
   NAD+ + (S)-Lactaldehyde + H2O ⇌ 2 H+ + (S)-Lactate + NADH  (cytosol)
   Genes: PP5278 or PP2589 or PP2680 or PP5258 or PP3463 or PP0545 or PP2694 or PP3357

625. (S)-Lactate:ferricytochrome-c 2-oxidoreductase (IR03518)
   2 Ferricytochrome c + (S)-Lactate → Pyruvate + 2 H+ + 2 Ferrocytochrome c  (cytosol)
   Genes: PP4736

626. Ferrocytochrome-c:hydrogen-peroxide oxidoreductase (IR00013)
   H2O2 + 2 H+ + 2 Ferrocytochrome c → 2 Ferricytochrome c + 2 H2O  (cytosol)
   Genes: PP2943

627. ATP:selenide, water phosphotransferase (RR02085)
   ATP + Selenide + H2O ⇌ AMP + Orthophosphate + Selenophosphate  (cytosol)
   Genes: PP0823

628. adenylate kinase (RR08879)
   AMP + ATP ⇌ 2 ADP  (cytosol)
   Genes: PP1506

629. D-galactarate hydro-lyase (RR03004)
   D-Galactarate ⇌ 5-Dehydro-4-deoxy-D-glucarate + H2O  (cytosol)
   Genes: PP3601

630. 5-Dehydro-4-deoxy-D-glucarate hydro-lyase (decarboxylating) (RR01269)
   5-Dehydro-4-deoxy-D-glucarate + 2 H+ ⇌ 2,5-Dioxopentanoate + CO2 + H2O  (cytosol)
   Genes: PP3599

631. D-Glucarate hydro-lyase (RR01594)
   D-Glucarate ⇌ 5-Dehydro-4-deoxy-D-glucarate + H2O  (cytosol)
   Genes: PP4757

632. Sedoheptulose 7-phosphate >=< D-Glycero-D-manno-heptose 7-phosphate (RR03031)
   Sedoheptulose 7-phosphate ⇌ D-Glycero-D-manno-heptose 7-phosphate  (cytosol)
   Genes: PP1323

633. ATP + D-Glycero-D-manno-heptose 7-phosphate >=< ADP +D-Glycero-D-manno-heptose 1,7-bisphosphate (IR03032)
   ATP + D-Glycero-D-manno-heptose 7-phosphate → H+ + ADP + D-Glycero-D-manno-heptose 1,7-bisphosphate  (cytosol)
   Genes: PP4934

634. D-Glycero-D-manno-heptose 1,7-bisphosphate + H2O >=<D-Glycero-D-manno-heptose 1-phosphate + Orthophosphate (IR03033)
   D-Glycero-D-manno-heptose 1,7-bisphosphate + H2O → D-Glycero-D-manno-heptose 1-phosphate + Orthophosphate  (cytosol)
   Genes: PP0059

635. ATP + D-Glycero-D-manno-heptose 1-phosphate >=< Pyrophosphate +ADP-D-glycero-D-manno-heptose (IR03030)
   D-Glycero-D-manno-heptose 1-phosphate + ATP + H+ → Pyrophosphate + ADP-D-glycero-D-manno-heptose  (cytosol)
   Genes: PP4934

636. ADP-D-glycero-D-manno-heptose 6-epimerase (IR02664)
   ADP-D-glycero-D-manno-heptose → ADP-L-glycero-D-manno-heptose  (cytosol)

637. 2-Deoxy-D-ribose 5-phosphate + ADP >=< Deoxyribose + ATP (RR01593)
   H+ + 2-Deoxy-D-ribose 5-phosphate + ADP ⇌ Deoxyribose + ATP  (cytosol)
   Genes: PP2458

638. Pyridoxine:oxygen oxidoreductase (deaminating) (RR00942)
   Oxygen + Pyridoxine ⇌ H2O2 + Pyridoxal  (cytosol)
   Genes: PP1129

639. Pyridoxamine:oxygen oxidoreductase (deaminating) (RR00941)
   Pyridoxamine + Oxygen + H2O ⇌ H2O2 + NH4+ + Pyridoxal  (cytosol)
   Genes: PP1129

640. ATP:pyridoxal 5'-phosphotransferase (IR03497)
   ATP + Pyridoxal → H+ + ADP + Pyridoxal phosphate  (cytosol)
   Genes: PP5357

641. Pyridoxine 5-phosphate:oxygen oxidoreductase (deaminating) (RR00142)
   Oxygen + Pyridoxine phosphate ⇌ H2O2 + Pyridoxal phosphate  (cytosol)
   Genes: PP1129

642. 4a-hydroxytetrahydrobiopterin hydro-lyase (RR04081)
   (6R)-6-(L-erythro-1,2-Dihydroxypropyl)-5,6,7,8-tetrahydro-4a-hydroxypterin ⇌ (6R)-6-(L-erythro-1,2-Dihydroxypropyl)-7,8-dihydro-6H-pterin + H2O  (cytosol)
   Genes: PP4491

643. arsenate reductase (RR09929)
   glutaredoxin (reduced) + Arsenate ion ⇌ Arsenite + glutaredoxin (disulfide)  (cytosol)
   Genes: PP1645 or PP2716

644. (S)-Hydroxyoctanoyl-CoA hydro-lyase (RR04092)
   (S)-Hydroxyoctanoyl-CoA ⇌ trans-Oct-2-enoyl-CoA + H2O  (cytosol)
   Genes: PP2136 or PP4066 or PP1412 or PP1845 or PP4030

645. ATP:CMP phosphotransferase (RR00268)
   ATP + CMP ⇌ CDP + ADP  (cytosol)
   Genes: PP1771

646. ATP:nucleoside-diphosphate phosphatransferase (RR00420)
   IDP + ATP ⇌ ITP + ADP  (cytosol)
   Genes: PP0849

647. NADPH:NAD+ oxidoreductase (B-specific) (RR00079)
   NAD+ + NADPH ⇌ NADH + NADP+  (cytosol)
   Genes: PP2151

648. beta-lactamase (RR09921)
   Penicillin + H2O ⇌ Penicilloic acid + H+  (cytosol)
   Genes: PP2876

649. 3,4-Dihydroxyphenylethyleneglycol:NAD+ oxidoreductase (RR04152)
   NAD+ + 3,4-Dihydroxyphenylethyleneglycol ⇌ 3,4-Dihydroxymandelaldehyde + H+ + NADH  (cytosol)
   Genes: PP5278 or PP2589 or PP2680 or PP5258 or PP3463 or PP0545 or PP2694 or PP3357

650. ATP:nucleoside-diphosphate phosphatransferase (RR00170)
   ATP + GDP ⇌ ADP + GTP  (cytosol)
   Genes: PP0849

651. ATP:nicotinamide-nucleotide adenylyltransferase (RR00099)
   Nicotinamide D-ribonucleotide + ATP + H+ ⇌ NAD+ + Pyrophosphate  (cytosol)
   Genes: PP4810

652. 2,5-Dihydro-5-oxofuran-2-acetate lyase (decyclizing) (RR02215)
   H+ + 2,5-Dihydro-5-oxofuran-2-acetate ⇌ cis,cis-Muconate  (cytosol)
   Genes: PP3715

653. HCO3 equilibration reaction (RR08916)
   CO2 + H2O ⇌ HCO3- + H+  (cytosol)
   Genes: PP0100

654. Isocitrate:NADP+ oxidoreductase (decarboxylating) (RR01070)
   2 H+ + Isocitrate + NADP+ ⇌ Oxalosuccinate + NADPH  (cytosol)
   Genes: PP4012 and PP4011

655. Cobalt-precorrin 8 >=< Cobyrinate (RR03164)
   Cobalt-precorrin 8 ⇌ Cobyrinate  (cytosol)
   Genes: PP4828

656. 2,4-dienoyl-CoA reductase (C8) (RR10009)
   H+ + NADPH + trans,trans-2,3,4,5-tetradehydroacyl-CoA (C8) ⇌ Trans-2,3-didehydroacyl-CoA (C8) + NADP+  (cytosol)
   Genes: PP2008

657. beta-Aminopropion aldehyde:NAD+ oxidoreductase (IR00559)
   NAD+ + beta-Aminopropion aldehyde + H2O → H+ + NADH + beta-Alanine  (cytosol)
   Genes: PP5278 or PP2589 or PP2680 or PP5258 or PP3463 or PP0545 or PP2694 or PP3357

658. Quinate:NAD+ 5-oxidoreductase (IR01049)
   NAD+ + Quinate → H+ + 3-Dehydroquinate + NADH  (cytosol)

659. Butanoyl-CoA:oxygen 2-oxidoreductase (IR00737)
   Butanoyl-CoA + FAD → FADH2 + Crotonoyl-CoA  (cytosol)
   Genes: PP2216 or PP2437 or PP1893

660. N-Carbamoyl-beta-alanine amidohydrolase (IR00560)
   2 H+ + 3-Ureidopropionate + H2O → NH4+ + CO2 + beta-Alanine  (cytosol)
   Genes: (PP0614) or (PP4034)

661. Cytosine deaminase (IR04336)
   H+ + Cytosine + H2O → Uracil + NH4+  (cytosol)
   Genes: PP3189

662. fatty acid oxidation (Butanoyl-CoA ) (IR08907)
   NAD+ + Butanoyl-CoA + FAD + H2O → FADH2 + Acetoacetyl-CoA + H+ + NADH  (cytosol)
   Genes: PP2047 or PP2136 or PP2214

663. Carbonic acid hydro-lyase (R) (IR04473)
   CO2 + H2O → Carbonic acid  (cytosol)
   Genes: PP0100

664. N4-Acetylaminobutanal:NAD+ oxidoreductase (IR04171)
   NAD+ + N4-Acetylaminobutanal + H2O → 4-Acetamidobutanoate + H+ + NADH  (cytosol)
   Genes: PP5278 or PP2589 or PP2680 or PP5258 or PP3463 or PP0545 or PP2694 or PP3357

665. Chitobiose + H2O >=< 2 N-Acetyl-D-glucosamine (IR00015)
   Chitobiose + H2O → 2 N-Acetyl-D-glucosamine  (cytosol)
   Genes: PP2145

666. 2'-Deoxyadenosine 5'-monophosphate phosphohydrolase (IR01145)
   dAMP + H2O → Orthophosphate + Deoxyadenosine  (cytosol)
   Genes: PP1414 or PP1620 or PP2531

667. Deoxyadenosine aminohydrolase (IR01474)
   H+ + Deoxyadenosine + H2O → NH4+ + Deoxyinosine  (cytosol)
   Genes: PP0591

668. Tetradecanoyl-CoA:(acceptor) 2,3-oxidoreductase (IR02236)
   FAD + Tetradecanoyl-CoA → FADH2 + trans-Tetradec-2-enoyl-CoA  (cytosol)
   Genes: PP2216 or PP2437 or PP1893

669. 3-Butyn-1-al + PQQH2 >=< 3-Butyn-1-ol + PQQ (R) (IR07019)
   3-Butyn-1-ol + PQQ → 3-Butyn-1-al + PQQH2  (cytosol)
   Genes: PP2674

670. 3-Butyn-1-al:NAD+ oxidoreductase (IR02640)
   NAD+ + 3-Butyn-1-al + H2O → 3-Butynoate + H+ + NADH  (cytosol)
   Genes: PP5278 or PP2589 or PP2680 or PP5258 or PP3463 or PP0545 or PP2694 or PP3357

671. Superoxide:superoxide oxidoreductase (IR00139)
   2 H+ + 2 O2.- → H2O2 + Oxygen  (cytosol)
   Genes: PP0915 or PP0946

672. atp consumption proxy (IR08984)
   ATP + H2O → Orthophosphate + H+ + ADP  (cytosol)

673. D-Gluconate:(acceptor) 2-oxidoreductase (IR00966)
   FAD + D-Gluconic acid → 2-Dehydro-D-gluconate + FADH2  (cytosol)
   Genes: PP3382 and PP3384 and PP3383

674. 2-keto-gluconokinase (IR09308)
   2-Dehydro-D-gluconate + ATP → H+ + ADP + 6-Phospho-2-dehydro-D-gluconate  (cytosol)
   Genes: PP3378

675. 2-Keto-gluconate-6-phosphate hydrogenase (IR09309)
   H+ + NADPH + 6-Phospho-2-dehydro-D-gluconate → 6-Phospho-D-gluconate + NADP+  (cytosol)
   Genes: PP3376

676. 6-Phospho-D-gluconate:NADP+ 2-oxidoreductase (decarboxylating) (IR03690)
   6-Phospho-D-gluconate + NADP+ → D-Ribulose 5-phosphate + NADPH + CO2  (cytosol)
   Genes: PP4043

677. 6-Phospho-D-gluconate hydro-lyase (IR01115)
   6-Phospho-D-gluconate → 2-Dehydro-3-deoxy-6-phospho-D-gluconate + H2O  (cytosol)
   Genes: PP1010

678. (3R)-beta-Leucine:NAD+ oxidoreductase(deaminating) (IR02216)
   NAD+ + (3R)-beta-Leucine + H2O → 3-Oxo-4-methylpentanoate + NH4+ + NADH  (cytosol)
   Genes: PP4617

679. sn-Glycero-3-phosphocholine glycerophosphohydrolase (IR00662)
   sn-Glycero-3-phosphocholine + H2O → Choline + H+ + sn-Glycerol 3-phosphate  (cytosol)
   Genes: PP2152

680. sn-Glycerol-3-phosphate:(acceptor) 2-oxidoreductase (IR00523)
   FAD + sn-Glycerol 3-phosphate → FADH2 + Dihydroxyacetone phosphate  (cytosol)
   Genes: PP1073

681. choline dehydrogenase (FAD-dependent) (IR09936)
   Choline + FAD → FADH2 + Betaine aldehyde  (cytosol)
   Genes: PP5064

682. p-Cumic alcohol:NAD+ oxidoreductase (IR01483)
   Betaine aldehyde + NAD+ + H2O → Betaine + 2 H+ + NADH  (cytosol)
   Genes: PP5278 or PP2589 or PP2680 or PP5258 or PP3463 or PP0545 or PP2694 or PP3357

683. 4-Hydroxybenzoate,NADH:oxygen oxidoreductase (3-hydroxylating) (IR03632)
   Oxygen + H+ + NADPH + 4-Hydroxybenzoate → 3,4-Dihydroxybenzoate + NADP+ + H2O  (cytosol)
   Genes: PP3537

684. ATP:shikimate 3-phosphotransferase (IR01357)
   ATP + Shikimate → Shikimate 3-phosphate + H+ + ADP  (cytosol)
   Genes: PP5079

685. L-Histidinol-phosphate phosphohydrolase (IR03879)
   L-Histidinol phosphate + H2O → L-Histidinol + Orthophosphate  (cytosol)

686. L-Histidinol:NAD+ oxidoreductase (IR03610)
   2 NAD+ + L-Histidinol + H2O → 3 H+ + 2 NADH + L-Histidine  (cytosol)
   Genes: PP0966

687. L-Histidine ammonia-lyase (RR03618)
   L-Histidine ⇌ Urocanate + NH4+  (cytosol)
   Genes: PP5032

688. 4,5-Dihydro-4-oxo-5-imidazolepropanoate hydro-lyase (R) (IR06045)
   Urocanate + H2O → 4-Imidazolone-5-propanoate  (cytosol)
   Genes: PP5033

689. 4-Imidazolone-5-propanoate amidohydrolase (IR01277)
   4-Imidazolone-5-propanoate + H2O → N-Formimino-L-glutamate  (cytosol)
   Genes: PP5030

690. N-Formimino-L-glutamate iminohydrolase (RR01275)
   N-Formimino-L-glutamate + H2O ⇌ NH4+ + N-Formyl-L-glutamate  (cytosol)
   Genes: PP5036

691. N-Formimino-L-glutamate formiminohydrolase (IR01274)
   N-Formimino-L-glutamate + H2O → Formamide + L-Glutamate  (cytosol)
   Genes: PP5029

692. L-Histidine carboxy-lyase (IR03617)
   L-Histidine → 1H-Imidazole-4-ethanamine + CO2  (cytosol)
   Genes: PP2552

693. Decanoyl-CoA:(acceptor) 2,3-oxidoreductase (IR04100)
   FAD + Decanoyl-CoA → FADH2 + trans-Dec-2-enoyl-CoA  (cytosol)
   Genes: PP2216 or PP2437 or PP1893

694. ATP:pyridoxal 5'-phosphotransferase (IR01425)
   Pyridoxamine + ATP → H+ + Pyridoxamine phosphate + ADP  (cytosol)
   Genes: PP5357

695. PYAM5PO (IR04293)
   Oxygen + Pyridoxamine phosphate + H2O → H2O2 + NH4+ + Pyridoxal phosphate  (cytosol)
   Genes: PP1129

696. Pyridoxamine-5'-phosphate:oxygen oxidoreductase (deaminating) (IR00141)
   Oxygen + Pyridoxamine phosphate + H2O → H2O2 + NH4+ + Pyridoxal phosphate  (cytosol)
   Genes: PP1129

697. ATP:cob(I)alamin Co-beta-adenosyltransferase (IR03667)
   ATP + Cob(I)alamin + H2O → Pyrophosphate + Orthophosphate + Cobamide coenzyme  (cytosol)
   Genes: PP1672

698. Phenylacetate:CoA ligase (IR01460)
   Phenylacetic acid + ATP + CoA → Pyrophosphate + AMP + Phenylacetyl-CoA  (cytosol)
   Genes: PP3279

699. Isocitrate glyoxylate-lyase (IR00244)
   Isocitrate → Succinate + Glyoxylate  (cytosol)
   Genes: PP4116

700. ATP:L-methione S-adenosyltransferase (IR04107)
   ATP + H+ + H2O + Selenomethionine → Pyrophosphate + Orthophosphate + Se-Adenosylselenomethionine  (cytosol)
   Genes: PP4967

701. ATP pyrophosphate-lyase (cyclizing) (IR00064)
   ATP → Pyrophosphate + 3',5'-Cyclic AMP  (cytosol)
   Genes: PP5222

702. 3alpha,7alpha,26-Trihydroxy-5beta-cholestane + NAD+ >=<3alpha,7alpha-Dihydroxy-5beta-cholestan-26-al + NADH (IR02552)
   NAD+ + 3alpha,7alpha,26-Trihydroxy-5beta-cholestane → H+ + 3alpha,7alpha-Dihydroxy-5beta-cholestan-26-al + NADH  (cytosol)
   Genes: PP5278 or PP2589 or PP2680 or PP5258 or PP3463 or PP0545 or PP2694 or PP3357

703. 3alpha,7alpha-Dihydroxy-5beta-cholestan-26-al:NAD+ oxidoreductase (IR04028)
   NAD+ + 3alpha,7alpha-Dihydroxy-5beta-cholestan-26-al + H2O → 3alpha,7alpha-Dihydroxy-5beta-cholestanate + H+ + NADH  (cytosol)
   Genes: PP5278 or PP2589 or PP2680 or PP5258 or PP3463 or PP0545 or PP2694 or PP3357

704. 5-Hydroxykynurenamine decarboxy-lyase (R) (IR06958)
   5-Hydroxykynurenine → 5-Hydroxykynurenamine + CO2  (cytosol)
   Genes: PP2552

705. Pyrophosphate phosphohydrolase (IR00001)
   Pyrophosphate + H2O → 2 Orthophosphate + H+  (cytosol)
   Genes: PP0538

706. D-Glutamine amidohydrolase (IR03724)
   D-Glutamine + H2O → D-Glutamate + NH4+  (cytosol)
   Genes: PP2453

707. 2-Phosphoglycolate phosphohydrolase (IR00824)
   2-Phosphoglycolate + H2O → Orthophosphate + Glycolate  (cytosol)
   Genes: PP0416 or PP1764

708. (S)-2-Hydroxy-acid:oxygen 2-oxidoreductase (IR00241)
   Oxygen + Glycolate → H2O2 + Glyoxylate  (cytosol)
   Genes: PP3745

709. Estrone 3-sulfate sulfohydrolase (IR02232)
   Estrone 3-sulfate + H2O → 2 H+ + Estrone + Sulfate  (cytosol)
   Genes: PP3352

710. ATP:sulfate adenylyltransferase (IR00283)
   ATP + H+ + Sulfate → Pyrophosphate + Adenylylsulfate  (cytosol)
   Genes: PP1304 and PP1303

711. ATP:adenylylsulfate 3'-phosphotransferase (IR00265)
   Adenylylsulfate + ATP → H+ + 3'-Phosphoadenylyl sulfate + ADP  (cytosol)
   Genes: PP1304

712. 3-O-Methylgallate:oxygen 4,5-oxidoreductase (decyclizing) (IR02386)
   3-O-Methylgallate + Oxygen → Methanol + 2-Pyrone-4,6-dicarboxylate  (cytosol)
   Genes: PP2518

713. Salicylate,NADH:oxygen oxidoreductase (1-hydroxylating,decarboxylating) (IR00496)
   Salicylate + Oxygen + H+ + NADH → NAD+ + Catechol + CO2 + H2O  (cytosol)
   Genes: PP3944

714. Catechol:oxygen 1,2-oxidoreductase(decyclizing) (IR00495)
   Oxygen + Catechol → cis,cis-Muconate  (cytosol)
   Genes: PP3713

715. Diacylglycerol kinase (PPU) (IR10375)
   50 ATP + 1,2-Diacylglycerol (PPU) → 50 H+ + 50 ADP + Phosphatidic acid (PPU)  (cytosol)
   Genes: (PP2973) or (PP1636)

716. GTP cyclohydrolase I (IR08913)
   H2O + GTP → Formate + 2-Amino-4-hydroxy-6-(erythro-1,2,3-trihydroxypropyl)dihydropteridine triphosphate  (cytosol)
   Genes: PP1823 or PP2512

717. 2-Amino-4-hydroxy-6-(erythro-1,2,3-trihydroxypropyl)dihydropteridine triphosphate lyase (IR02389)
   2-Amino-4-hydroxy-6-(erythro-1,2,3-trihydroxypropyl)dihydropteridine triphosphate → Inorganic triphosphate + H+ + 6-Pyruvoyltetrahydropterin  (cytosol)
   Genes: PP2341

718. 2-Amino-4-hydroxy-6-(erythro-1,2,3-trihydroxypropyl)dihydropteridine triphosphate + H2O >=<Dihydroneopterin phosphate + Pyrophosphate (IR04050)
   2-Amino-4-hydroxy-6-(erythro-1,2,3-trihydroxypropyl)dihydropteridine triphosphate + H2O → Pyrophosphate + Dihydroneopterin phosphate + H+  (cytosol)

719. Dihydroneopterin phosphate +H2O -< 2-Amino-4-hydroxy-6-(D-erythro-1,2,3-trihydroxypropyl)-7,8-dihydropteridine + Orthophosphate (IR08425)
   Dihydroneopterin phosphate + H2O → Orthophosphate + 2-Amino-4-hydroxy-6-(D-erythro-1,2,3-trihydroxypropyl)-7,8-dihydropteridine  (cytosol)

720. 2-Amino-4-hydroxy-6-(D-erythro-1,2,3-trihydroxypropyl)-7,8-dihydropteridine glycolaldehyde-lyase (IR02020)
   2-Amino-4-hydroxy-6-(D-erythro-1,2,3-trihydroxypropyl)-7,8-dihydropteridine → Glycolaldehyde + H+ + 2-Amino-4-hydroxy-6-hydroxymethyl-7,8-dihydropteridine  (cytosol)
   Genes: PP0392

721. ATP:2-amino-4-hydroxy-6-hydroxymethyl-7,8-dihydropteridine6'-pyrophosphotransferase (IR02019)
   ATP + 2-Amino-4-hydroxy-6-hydroxymethyl-7,8-dihydropteridine → AMP + H+ + 2-Amino-7,8-dihydro-4-hydroxy-6-(diphosphooxymethyl)pteridine  (cytosol)
   Genes: PP4698 or PP0393

722. NADH:nitrate oxidoreductase (R) (IR04855)
   Nitrate + H+ + NADH → NAD+ + Nitrite + H2O  (cytosol)
   Genes: PP1703

723. NTRIR2x (IR04366)
   5 H+ + Nitrite + 3 NADH → 3 NAD+ + NH4+ + 2 H2O  (cytosol)
   Genes: PP1706 and PP1705

724. Ureidoglycolate amidohydrolase (decarboxylating) (IR00235)
   2 H+ + (-)-Ureidoglycolate + H2O → Glyoxylate + 2 NH4+ + CO2  (cytosol)
   Genes: PP4288

725. Ethanol + PQQ >=< PQQH2 + Acetaldehyde (IR02668)
   Ethanol + PQQ → Acetaldehyde + PQQH2  (cytosol)
   Genes: PP2674

726. Cobamide coenzyme + GMP >=< Adenosine-GDP-cobinamide +alpha-Ribazole (R) (IR07064)
   alpha-Ribazole + Adenosine-GDP-cobinamide → GMP + Cobamide coenzyme + H+  (cytosol)
   Genes: PP1681

727. ATP:carbamate phosphotransferase (IR03646)
   ATP + Carbamate → Carbamoyl phosphate + H+ + ADP  (cytosol)
   Genes: PP0999

728. myo-Inositol 1-phosphate phosphahydrolase (IR00746)
   1L-myo-Inositol 1-phosphate + H2O → Orthophosphate + myo-Inositol  (cytosol)
   Genes: PP0838

729. NADPH quinone oxidoreductase (IR09978)
   Ubiquinone-8 + H+ + NADPH → Ubiquinol-8 + NADP+  (cytosol)
   Genes: PP3720

730. Propanoyl-CoA + Orthophosphate >=< Propanoyl phosphate + CoA (R) (IR04953)
   Propanoyl phosphate + CoA → Propanoyl-CoA + Orthophosphate  (cytosol)
   Genes: PP0774

731. 2-Chloroethanol + PQQ >=< Chloroacetaldehyde + PQQH2 (IR02744)
   2-Chloroethanol + PQQ → PQQH2 + Chloroacetaldehyde  (cytosol)
   Genes: PP2674

732. Chloroacetaldehyde:NAD+ oxidoreductase (IR02745)
   NAD+ + Chloroacetaldehyde + H2O → H+ + Chloroacetic acid + NADH  (cytosol)
   Genes: PP5278 or PP2589 or PP2680 or PP5258 or PP3463 or PP0545 or PP2694 or PP3357

733. 5-Methylcytosine aminohydrolase (IR00853)
   H+ + 5-Methylcytosine + H2O → NH4+ + Thymine  (cytosol)
   Genes: PP1100 or PP3189

734. 3-oxo-C12-homoserine lactone acylase (IR09895)
   N-(3-Oxododecanoyl)homoserine lactone + H2O → 3-Oxododecanoate + homoserine lactone  (cytosol)
   Genes: PP2901

735. carboxyphosphonoenolpyruvate phosphonomutase (IR09942)
   1-Carboxyvinyl carboxyphosphonate + H+ → 3-(Hydrohydroxyphosphoryl)pyruvate + CO2  (cytosol)
   Genes: PP2334

736. Vanillate:oxygen oxidoreductase (demethylating) (IR02733)
   Oxygen + Vanillate + NADH → NAD+ + 3,4-Dihydroxybenzoate + Formaldehyde + H2O  (cytosol)
   Genes: PP3736 and PP3737

737. Phosphoribosyl-ATP pyrophosphohydrolase (IR02264)
   3 H+ + Phosphoribosyl-ATP + H2O → Pyrophosphate + Phosphoribosyl-AMP  (cytosol)
   Genes: PP5015

738. Phosphoribosyl-AMP 1,6-hydrolase (IR02265)
   Phosphoribosyl-AMP + H2O → 4 H+ + 5-(5-Phospho-D-ribosylaminoformimino)-1-(5-phosphoribosyl)-imidazole-4-carboxamide  (cytosol)
   Genes: PP5014

739. N-(5'-Phospho-D-ribosylformimino)-5-amino-1-(5''-phospho-D-ribosyl)-4-imidazolecarboxamide ketol-isomerase (IR04052)
   5-(5-Phospho-D-ribosylaminoformimino)-1-(5-phosphoribosyl)-imidazole-4-carboxamide → N-(5'-Phospho-D-1'-ribulosylformimino)-5-amino-1-(5''-phospho-D-ribosyl)-4-imidazolecarboxamide  (cytosol)
   Genes: PP0292

740. N-Succinyl-LL-2,6-diaminoheptanedioate amidohydrolase (IR01582)
   N-Succinyl-LL-2,6-diaminoheptanedioate + H2O → Succinate + LL-2,6-Diaminoheptanedioate  (cytosol)
   Genes: PP1525

741. LL-2,6-Diaminoheptanedioate 2-epimerase (RR01583)
   LL-2,6-Diaminoheptanedioate ⇌ meso-2,6-Diaminoheptanedioate  (cytosol)
   Genes: (PP5228) or (PP3790)

742. meso-2,6-Diaminoheptanedioate carboxy-lyase (IR03570)
   meso-2,6-Diaminoheptanedioate + H+ → L-Lysine + CO2  (cytosol)
   Genes: (PP2077) or (PP5227)

743. L-Lysine racemase (RR00228)
   L-Lysine ⇌ D-Lysine  (cytosol)

744. L-Lysine carboxy-lyase (IR00230)
   L-Lysine + H+ → Cadaverine + CO2  (cytosol)
   Genes: PP4140

745. Diamine oxidase (IR10024)
   Cadaverine + Oxygen → H2O2 + Piperideine + H+ + NH4+  (cytosol)

746. delta-aminovalerate synthesis (IR09947)
   Piperideine + 2 H2O → 5-Aminopentanoate  (cytosol)

747. L-Lysine:oxygen 2-oxidoreductase (decarboxylating) (IR03569)
   Oxygen + L-Lysine → H+ + CO2 + H2O + 5-Aminopentanamide  (cytosol)
   Genes: PP0383

748. 5-Aminopentanamide amidohydrolase (IR01265)
   H+ + H2O + 5-Aminopentanamide → NH4+ + 5-Aminopentanoate  (cytosol)
   Genes: PP0382

749. D-Galacturonate ketol-isomerase (IR03821)
   D-Galacturonate → D-Tagaturonate  (cytosol)

750. D-Altronate:NAD+ 3-oxidoreductase (R) (IR05850)
   D-Tagaturonate + H+ + NADH → NAD+ + D-Altronate  (cytosol)

751. D-Altronate hydro-lyase (IR03694)
   D-Altronate → 2-Dehydro-3-deoxy-D-gluconate + H2O  (cytosol)
   Genes: PP2834

752. ATP:2-dehydro-3-deoxy-D-gluconate 6-phosphotransferase (IR03695)
   ATP + 2-Dehydro-3-deoxy-D-gluconate → H+ + 2-Dehydro-3-deoxy-6-phospho-D-gluconate + ADP  (cytosol)
   Genes: PP3378

753. S-(2-Hydroxyacyl)glutathione hydrolase (IR00961)
   (R)-S-Lactoylglutathione + H2O → H+ + (R)-Lactate + Glutathione  (cytosol)
   Genes: PP4144

754. 2-Hexaprenyl-3-methyl-6-methoxy-1,4-benzoquinone + Oxygen +NADPH >=<2-Hexaprenyl-3-methyl-5-hydroxy-6-methoxy-1,4-benzoquinone +NADP+ + H2O (IR02603)
   2-Hexaprenyl-3-methyl-6-methoxy-1,4-benzoquinone + Oxygen + H+ + NADPH → 2-Hexaprenyl-3-methyl-5-hydroxy-6-methoxy-1,4-benzoquinone + NADP+ + H2O  (cytosol)
   Genes: PP0427

755. 6-Hydroxyhexanoate:NADP+ oxidoreductase (IR02695)
   6-Hydroxyhexanoate + NADP+ → H+ + Adipate semialdehyde + NADPH  (cytosol)
   Genes: PP2426

756. dTDP-6-deoxy-L-mannose:NADP+ 4-oxidoreductase (R) (IR08488)
   GDP-4-dehydro-6-deoxy-L-mannose + H+ + NADPH → GDP-6-deoxy-L-mannose + NADP+  (cytosol)
   Genes: PP1784

757. UDP-2,3-diacetamido- 2,3-dideoxy-D-glucuronatre 2-epimerase (IR10357)
   UDP-2,3-diacetamido- 2,3-dideoxy-D-glucuronic acid → UDP-N-acetyl-D-manosamine (2NAc3NAc) acid  (cytosol)
   Genes: PP1811

758. 2'-Deoxyguanosine 5'-monophosphate phosphohydrolase (IR03809)
   dGMP + H2O → Orthophosphate + Deoxyguanosine  (cytosol)
   Genes: (PP1414) or (PP1620) or (PP2531)

759. GTP pyrophosphate-lyase (cyclizing) (IR03564)
   H+ + GTP → Pyrophosphate + 3',5'-Cyclic GMP  (cytosol)
   Genes: PP5222

760. GTP cyclohydrolase II (25drapp) (IR04295)
   3 H2O + GTP → Formate + Pyrophosphate + 2,5-Diamino-6-hydroxy-4-(5'-phosphoribosylamino)-pyrimidine + 2 H+  (cytosol)
   Genes: (PP3813) or (PP0522) or (PP0516)

761. DHPPDA2 (IR04297)
   2,5-Diamino-6-hydroxy-4-(5'-phosphoribosylamino)-pyrimidine + H+ + H2O → 5-Amino-6-(5'-phosphoribosylamino)uracil + NH4+  (cytosol)
   Genes: PP0514

762. 5-Amino-6-(5-phosphoribitylamino)uracil:NADP+ 1'-oxidoreductase (R) (IR06374)
   H+ + NADPH + 5-Amino-6-(5'-phosphoribosylamino)uracil → 5-Amino-6-(5'-phosphoribitylamino)uracil + NADP+  (cytosol)
   Genes: PP0514

763. PMDPHT (IR08944)
   5-Amino-6-(5'-phosphoribitylamino)uracil + H2O → Orthophosphate + 4-(1-D-Ribitylamino)-5-amino-2,6-dihydroxypyrimidine  (cytosol)
   Genes: PP4565

764. 1-Hydroxy-2-naphthoate + NADH + H+ + Oxygen >=<Naphthalene-1,2-diol + CO2 + NAD+ + H2O (IR03020)
   Oxygen + H+ + 1-Hydroxy-2-naphthoate + NADH → NAD+ + Naphthalene-1,2-diol + CO2 + H2O  (cytosol)
   Genes: PP3944

765. iron (III) dicitrate transport via ABC system (IR09955)
   ATP [cytosol] + Fe3+ [extra_organism] + 2 Citrate [extra_organism] + H2O [cytosol] → 2 Citrate [cytosol] + Orthophosphate [cytosol] + Fe3+ [cytosol] + H+ [cytosol] + ADP [cytosol]
   Genes: PP4613

766. L-O-Phosphoserine phosphohydrolase (IR00322)
   H2O + O-Phospho-L-serine → L-Serine + Orthophosphate  (cytosol)
   Genes: PP4909

767. ATP:D-tagatose-6-phosphate 1-phosphotransferase (IR01843)
   ATP + D-Tagatose 6-phosphate → D-Tagatose 1,6-bisphosphate + H+ + ADP  (cytosol)
   Genes: PP0794

768. Cytidine-5'-monophosphate phosphohydrolase (IR00267)
   CMP + H2O → Orthophosphate + Cytidine  (cytosol)
   Genes: (PP1414) or (PP1620) or (PP2531)

769. quinone oxidoreductase (IR10061)
   Ubiquinone-8 + NADPH → NADP+ + semiquinone-8  (cytosol)
   Genes: PP0072

770. 4-Trimethylammoniobutanal:NAD+ oxidoreductase (IR01879)
   NAD+ + 4-Trimethylammoniobutanal + H2O → H+ + 4-Trimethylammoniobutanoate + NADH  (cytosol)
   Genes: PP5278 or PP2589 or PP2680 or PP5258 or PP3463 or PP0545 or PP2694 or PP3357

771. Benzoate + NADH + H+ + Oxygen >=<1,6-Dihydroxy-cis-2,4-cyclohexadiene-1-carboxylic acid + NAD+ (IR03012)
   Oxygen + 2 H+ + Benzoate + NADH → NAD+ + 1,6-Dihydroxy-cis-2,4-cyclohexadiene-1-carboxylic acid  (cytosol)
   Genes: PP3161 and PP3162 and PP3163

772. cis-1,2-Dihydroxycyclohexa-3,5-diene-1-carboxylate:NAD+oxidoreductase (IR00491)
   NAD+ + 1,6-Dihydroxy-cis-2,4-cyclohexadiene-1-carboxylic acid → H+ + Catechol + NADH + CO2  (cytosol)
   Genes: PP3164

773. (S)-3-Hydroxy-3-methylglutaryl-CoA acetoacetate-lyase (IR00832)
   (S)-3-Hydroxy-3-methylglutaryl-CoA → Acetoacetate + Acetyl-CoA  (cytosol)
   Genes: PP3540

774. beta-D-Glucosyl-2-coumarinate glucohydrolase (IR04165)
   cis-beta-D-Glucosyl-2-hydroxycinnamate + H2O → cis-2-Hydroxy cinnamate + D-Glucose  (cytosol)
   Genes: PP1403

775. quinoprotein glucose dehydrogenase (IR10002)
   Ubiquinone-8 + D-Glucose → 1,5-Gluconolactone + Ubiquinol-8  (cytosol)
   Genes: PP1444

776. ATP:D-glucose 6-phosphotransferase (IR00149)
   ATP + D-Glucose → D-Glucose 6-phosphate + H+ + ADP  (cytosol)
   Genes: PP1011

777. D-Glucose-6-phosphate:NADP+ 1-oxoreductase (RR00511)
   D-Glucose 6-phosphate + NADP+ ⇌ H+ + NADPH + D-Glucono-1,5-lactone 6-phosphate  (cytosol)
   Genes: (PP4042) or (PP1022) or (PP5351)

778. 6-Phospho-D-glucono-1,5-lactone lactonohydrolase (IR01114)
   D-Glucono-1,5-lactone 6-phosphate + H2O → H+ + 6-Phospho-D-gluconate  (cytosol)
   Genes: PP1023

779. phosphoglucomutase (RR08939)
   D-Glucose 1-phosphate ⇌ D-Glucose 6-phosphate  (cytosol)
   Genes: (PP1777) or (PP3578) or (PP5288)

780. Indole-3-acetaldehyde:NAD+ oxidoreductase (IR01547)
   NAD+ + Indole-3-acetaldehyde + H2O → H+ + NADH + Indole-3-acetate  (cytosol)
   Genes: PP5278 or PP2589 or PP2680 or PP5258 or PP3463 or PP0545 or PP2694 or PP3357

781. fructose-1-phosphate kinase (IR08910)
   D-Fructose 1-phosphate + ATP → D-Fructose 1,6-bisphosphate + H+ + ADP  (cytosol)
   Genes: PP0794

782. D-Fructose-1,6-bisphosphate 1-phosphohydrolase (IR00455)
   D-Fructose 1,6-bisphosphate + H2O → Orthophosphate + D-Fructose 6-phosphate  (cytosol)
   Genes: PP5040

783. Octanoyl-CoA:oxygen 2-oxidoreductase (IR02156)
   Octanoyl-CoA + FAD → FADH2 + trans-Oct-2-enoyl-CoA  (cytosol)
   Genes: PP2216 or PP2437 or PP1893

784. Pseudomonas putida common antigen assembly (IR10365)
   Pseudomonas Common O Polysaccharide + Pseudomonas LPS core precursor 9 + KDO2-lipidA → Pseudomonas putida LPS - common antigen + H2O  (extra_organism)
   Genes: PP4936

785. Uroporphyrinogen I carboxy-lyase (IR02596)
   Uroporphyrinogen I → Coproporphyrinogen I + 4 CO2  (cytosol)
   Genes: PP5074

786. ATP:D-glucose 6-phosphotransferase (IR00819)
   D-Mannose + ATP → H+ + ADP + D-Mannose 6-phosphate  (cytosol)

787. D-Mannose 6-phosphate 1,6-phosphomutase (RR01014)
   D-Mannose 6-phosphate ⇌ D-Mannose 1-phosphate  (cytosol)
   Genes: (PP1777) or (PP5288)

788. GDP:D-mannose-1-phosphate guanylyltransferase (RR00546)
   D-Mannose 1-phosphate + H+ + GDP ⇌ GDPmannose + Orthophosphate  (cytosol)
   Genes: PP1776 or PP1227

789. GDPmannose 4,6-hydro-lyase (IR00548)
   GDPmannose → GDP-4-dehydro-6-deoxy-D-mannose + H2O  (cytosol)
   Genes: PP1799

790. GDP-D-mannose:NAD+ 6-oxidoreductase (IR00544)
   2 NAD+ + GDPmannose + H2O → 3 H+ + GDP-D-mannuronate + 2 NADH  (cytosol)
   Genes: PP1288

791. Poly(beta-d-mannuronate) lyase precursor (IR09914)
   2 GDP-D-mannuronate → Alginate + 2 GDP  (cytosol)
   Genes: PP1286 or PP1287

792. alginate-c5-mannuronan-epimerase (IR09915)
   Alginate → Epimerized Alginate Dimer  (cytosol)
   Genes: PP1282 or PP1283 or PP1285

793. GTP:alpha-D-mannose-1-phosphate guanylyltransferase (IR00547)
   D-Mannose 1-phosphate + H+ + GTP → Pyrophosphate + GDPmannose  (cytosol)
   Genes: PP1277

794. Lauroyl-CoA:(acceptor) 2,3-oxidoreductase (IR03952)
   Lauroyl-CoA + FAD → FADH2 + 2-trans-Dodecenoyl-CoA  (cytosol)
   Genes: PP2216 or PP2437 or PP1893

795. sn-Glycero-3-phosphoethanolamine glycerophosphohydrolase (IR00894)
   H2O + sn-Glycero-3-phosphoethanolamine → H+ + Ethanolamine + sn-Glycerol 3-phosphate  (cytosol)
   Genes: PP2152

796. Ethanolamine ammonia-lyase (IR00444)
   Ethanolamine → Acetaldehyde + NH4+  (cytosol)
   Genes: PP0542 and PP0543

797. 5-Hydroxy-L-tryptophan decarboxy-lyase (IR01558)
   5-Hydroxy-L-tryptophan → 3-(2-Aminoethyl)-1H-indol-5-ol + CO2  (cytosol)
   Genes: PP2552

798. myo-Inositol 4-phosphate phosphahydrolase (IR00747)
   myo-Inositol 4-phosphate + H2O → Orthophosphate + 2 H+ + myo-Inositol  (cytosol)
   Genes: PP0838

799. Sarcosine:oxygen oxidoreductase (demethylating) (IR00335)
   Sarcosine + Oxygen + H2O → H2O2 + Formaldehyde + Glycine  (cytosol)
   Genes: (PP3775) or (PP0326 and PP0325 and PP0324 and PP0323)

800. ADPribose ribophosphohydrolase (IR00679)
   ADPribose + H2O → AMP + 2 H+ + D-Ribose 5-phosphate  (cytosol)
   Genes: PP4919

801. ATP:NAD+ 2'-phosphotransferase (IR00074)
   NAD+ + ATP → H+ + ADP + NADP+  (cytosol)
   Genes: PP2012

802. ATP:L-homoserine O-phosphotransferase (IR00986)
   ATP + L-Homoserine → H+ + ADP + O-Phospho-L-homoserine  (cytosol)
   Genes: PP0121

803. O-Phospho-L-homoserine phospho-lyase (adding water) (IR00890)
   O-Phospho-L-homoserine + H2O → Orthophosphate + L-Threonine  (cytosol)
   Genes: (PP0662) or (PP1471)

804. L-threonine ammonia-lyase (IR00642)
   L-Threonine → 2-Oxobutanoate + NH4+  (cytosol)
   Genes: (PP3191) or (PP4430) or (PP5149) or (PP3446)

805. N-(5-Phospho-beta-D-ribosyl)anthranilate ketol-isomerase (IR02024)
   N-(5-Phospho-D-ribosyl)anthranilate → 1-(2-Carboxyphenylamino)-1'-deoxy-D-ribulose 5'-phosphate  (cytosol)
   Genes: PP1995

806. 1-(2-Carboxyphenylamino)-1-deoxy-D-ribulose-5-phosphatecarboxy-lyase(cyclizing) (IR02023)
   1-(2-Carboxyphenylamino)-1'-deoxy-D-ribulose 5'-phosphate + H+ → Indoleglycerol phosphate + CO2 + H2O  (cytosol)
   Genes: PP0422

807. 2-Propyn-1-al + PQQH2 >=< 2-Propyn-1-ol + PQQ (R) (IR08557)
   2-Propyn-1-ol + PQQ → 2-Propyn-1-al + PQQH2  (cytosol)
   Genes: PP2674

808. 2-Propyn-1-al:NAD+ oxidoreductase (IR01689)
   2-Propyn-1-al + NAD+ + H2O → H+ + Propynoate + NADH  (cytosol)
   Genes: PP5278 or PP2589 or PP2680 or PP5258 or PP3463 or PP0545 or PP2694 or PP3357

809. L-Cystine Lysteine-lyase (deaminating) (IR01353)
   L-Cystine + H2O → Thiocysteine + Pyruvate + NH4+  (cytosol)
   Genes: PP4594

810. Cob(I)yrinate a,c diamide + ATP >=<Adenosyl cobyrinate a,c diamide + Pyrophosphate + Orthophosphate (IR02684)
   Cob(I)yrinate a,c diamide + ATP + H2O → Pyrophosphate + Orthophosphate + Adenosyl cobyrinate a,c diamide  (cytosol)
   Genes: PP1672

811. Orotidine-5'-phosphate carboxy-lyase (IR00616)
   H+ + Orotidine 5'-phosphate → CO2 + UMP  (cytosol)
   Genes: PP1815

812. ATP:D-Gluconate 6-phosphotransferase (IR00962)
   ATP + D-Gluconic acid → H+ + ADP + 6-Phospho-D-gluconate  (cytosol)
   Genes: PP3416

813. Hydorogen-peroxide:hydrogen-peroxide oxidoreductase (IR00006)
   2 H2O2 → Oxygen + 2 H2O  (cytosol)
   Genes: (PP2887) or (PP0115) or (PP0481) or (PP3668)

814. O-Phospho-4-hydroxy-L-threonine phospho-lyase (adding water) (IR02630)
   O-Phospho-4-hydroxy-L-threonine + H2O → Orthophosphate + 4-Hydroxy-L-threonine  (cytosol)
   Genes: (PP0662) or (PP1471)

815. Cyanide sulfurtransferase (IR08980)
   Thiosulfate + Cyanide → Sulfite + Thiocyanate + H+  (cytosol)
   Genes: PP0398 or PP4907

816. 1D-myo-Inositol 3-phosphate phosphahydrolase (IR00748)
   1D-myo-Inositol 3-phosphate + H2O → Orthophosphate + 2 H+ + myo-Inositol  (cytosol)
   Genes: PP0838

817. Adenosine 5'-monophosphate phosphohydrolase (IR03505)
   AMP + H2O → Orthophosphate + Adenosine  (cytosol)
   Genes: (PP1414) or (PP1620) or (PP2531)

818. Aldehyde:NAD+ oxidoreductase (IR03345)
   Perillyl aldehyde + NAD+ + H2O → Perillic acid + H+ + NADH  (cytosol)
   Genes: PP5278 or PP2589 or PP2680 or PP5258 or PP3463 or PP0545 or PP2694 or PP3357

819. 4-(phosphonooxy)threonine:NAD oxidoreductase (IR03182)
   NAD+ + O-Phospho-4-hydroxy-L-threonine + H+ → 3-Amino-2-oxopropyl phosphate + NADH + CO2  (cytosol)
   Genes: PP0402

820. N-Acetylmuramoyl-Ala amidohydrolase (IR02286)
   N-Acetylmuramoyl-Ala + H2O → N-Acetyl-D-muramoate + L-Alanine  (cytosol)
   Genes: PP4897

821. ATP:glycerol 3-phosphotransferase (IR00522)
   ATP + Glycerol → H+ + ADP + sn-Glycerol 3-phosphate  (cytosol)
   Genes: PP1075

822. C4-homoserine lactone acylase (IR09924)
   N-Butyryl-L-homoserine lactone + H2O → homoserine lactone + Butanoate + H+  (cytosol)
   Genes: PP2901

823. ATP:pyridoxal 5'-phosphotransferase (IR01079)
   ATP + Pyridoxine → H+ + Pyridoxine phosphate + ADP  (cytosol)
   Genes: PP5357

824. Imidazole acetaldehyde:NAD+ oxidoreductase (IR03994)
   NAD+ + Imidazole-4-acetaldehyde + H2O → H+ + Imidazole-4-acetate + NADH  (cytosol)
   Genes: PP5278 or PP2589 or PP2680 or PP5258 or PP3463 or PP0545 or PP2694 or PP3357

825. undecaprenol kinase (IR09668)
   Undecaprenol + ATP → H+ + Undecaprenyl phosphate + ADP  (cytosol)
   Genes: PP2862

826. Selenocystathionine Lysteine-lyase (deaminating) (IR04162)
   Selenocystathionine + H2O → 2-Oxobutanoate + NH4+ + Selenocysteine  (cytosol)
   Genes: PP4594

827. (S)-Dihydroorotate:oxygen oxidoreductase (IR01046)
   (S)-Dihydroorotate + Oxygen → H2O2 + Orotate  (cytosol)
   Genes: PP2095

828. D-Glucuronolactone:NAD+ oxidoreductase (IR01705)
   NAD+ + D-Glucuronolactone + 2 H2O → D-Glucarate + 3 H+ + NADH  (cytosol)
   Genes: PP5278 or PP2589 or PP2680 or PP5258 or PP3463 or PP0545 or PP2694 or PP3357

829. acetylornithine deacetylation (IR08876)
   N2-Acetyl-L-ornithine + H2O → Acetate + L-Ornithine  (cytosol)
   Genes: (PP5186) or (PP3571)

830. 3-Hydroxy-L-tyrosine carboxy-lyase (IR01137)
   3,4-Dihydroxy-L-phenylalanine → CO2 + 4-(2-Aminoethyl)-1,2-benzenediol  (cytosol)
   Genes: PP2552

831. AMP phosphoribohydrolase (IR03504)
   AMP + H2O → Adenine + D-Ribose 5-phosphate  (cytosol)
   Genes: PP4779

832. (R)-2,3-Dihydroxy-3-methylbutanoate hydro-lyase (IR02475)
   (R)-2,3-Dihydroxy-3-methylbutanoate → 3-Methyl-2-oxobutanoate + H2O  (cytosol)
   Genes: PP5128

833. Maltose alpha-D-glucosylmutase (IR03705)
   Maltose → alpha,alpha-Trehalose  (cytosol)
   Genes: PP4059

834. Gluconolactonase (IR09305)
   1,5-Gluconolactone + H2O → D-Gluconic acid + H+  (extra_organism)

835. 5-Hydroxyindoleacetaldehyde:NAD+ oxidoreductase (IR04157)
   NAD+ + 5-Hydroxyindoleacetaldehyde + H2O → 5-Hydroxyindoleacetate + H+ + NADH  (cytosol)
   Genes: PP5278 or PP2589 or PP2680 or PP5258 or PP3463 or PP0545 or PP2694 or PP3357

836. trans-4-Hydroxy-L-proline:NAD+ oxidoreductase (IR01889)
   trans-4-Hydroxy-L-proline + FAD → FADH2 + L-1-Pyrroline-3-hydroxy-5-carboxylate  (cytosol)
   Genes: PP4947

837. L-1-Pyrroline-3-hydroxy-5-carboxylate:NAD+ oxidoreductase (IR02477)
   NAD+ + L-1-Pyrroline-3-hydroxy-5-carboxylate + 2 H2O → L-erythro-4-Hydroxyglutamate + H+ + NADH  (cytosol)
   Genes: PP4947

838. L-erythro-4-Hydroxyglutamate:NAD+ oxidoreductase (IR04172)
   L-erythro-4-Hydroxyglutamate + H+ + NADH → NAD+ + L-4-Hydroxyglutamate semialdehyde + H2O  (cytosol)
   Genes: PP4947

839. beta-D-Glucoside glucohydrolase (IR00019)
   Cellobiose + H2O → 2 beta-D-Glucose  (cytosol)
   Genes: PP1403

840. Nicotinamide ribonucleotide phosphohydrolase (IR01287)
   Nicotinamide D-ribonucleotide + H2O → Orthophosphate + N-Ribosylnicotinamide  (cytosol)
   Genes: (PP1414) or (PP1620) or (PP2531)

841. N-Ribosylnicotinamide ribohydrolase (IR00806)
   N-Ribosylnicotinamide + H2O → D-Ribose + Nicotinamide + H+  (cytosol)
   Genes: PP2460

842. 2'-Deoxycytidine 5'-monophosphate phosphohydrolase (IR00909)
   dCMP + H2O → Orthophosphate + Deoxycytidine  (cytosol)
   Genes: (PP1414) or (PP1620) or (PP2531)

843. Gallate:oxygen 4,5-oxidoreductase (decyclizing) (IR02048)
   Gallate + Oxygen → 4-Carboxy-2-hydroxyhexa-2,4-dienedioate  (cytosol)
   Genes: PP2518

844. ACPS1 (IR04278)
   apoprotein + CoA → Adenosine 3',5'-bisphosphate + acyl carrier protein + H+  (cytosol)
   Genes: PP1183

845. ATP:GTP 3'-pyrophosphotransferase (IR03560)
   ATP + GTP → AMP + H+ + Guanosine 3'-diphosphate 5'-triphosphate  (cytosol)
   Genes: PP1656

846. Guanosine 3'-diphosphate 5'-triphosphate 5'-phosphohydrolase (RR01974)
   Guanosine 3'-diphosphate 5'-triphosphate + H2O ⇌ Guanosine 3',5'-bis(diphosphate) + Orthophosphate + H+  (cytosol)
   Genes: PP5216

847. Guanosine-3',5'-bis(diphosphate) 3'-pyrophosphohydrolase (RR00173)
   Guanosine 3',5'-bis(diphosphate) + H2O ⇌ Pyrophosphate + GDP  (cytosol)
   Genes: PP5302

848. glycogen phosphorylase (IR04311)
   Glycogen + Orthophosphate → D-Glucose 1-phosphate  (cytosol)
   Genes: PP5041

849. ATP:alpha-D-glucose-1-phosphate adenyltransferase (IR00601)
   ATP + H+ + D-Glucose 1-phosphate → Pyrophosphate + ADPglucose  (cytosol)

850. glycogen synthase (ADPGlc) (IR04310)
   ADPglucose → Glycogen + H+ + ADP  (cytosol)
   Genes: PP4050